Quin2
Cricetulus griseus, Comparative Toxicogenomics Database, MeSH C035739

Effects on cell and tissue processes:
- [Quin2 binds to Calcium] inhibits the reaction [arsenite results in increased micronucleus organization], in CHO Cells (PMID 9057100)
